RHEA:64208: an N-(fatty acyl)-L-glutamine + H2O = L-glutamine + a fatty acid

Left side:
- an N-(fatty acyl)-L-glutamine [N-(fatty acyl)-L-glutamine(1−)]: CHEBI:149743; formula C6H8N2O4R, charge -1; SMILES *C(=O)N[C@@H](CCC(N)=O)C(=O)[O-]
- H2O [water]: CHEBI:15377; formula H2O, charge 0; SMILES O
Right side:
- L-glutamine [L-glutamine zwitterion]: CHEBI:58359; formula C5H10N2O3, charge 0; SMILES NC(=O)CC[C@H]([NH3+])C(=O)[O-]
- a fatty acid [fatty acid anion]: CHEBI:28868; formula CO2R, charge -1; SMILES *C(=O)[O-]
Reaction SMILES (left to right): *C(=O)N[C@@H](CCC(N)=O)C(=O)[O-].[H]O[H]>>NC(=O)CC[C@H]([NH3+])C(=O)[O-].*C(=O)[O-]
Status: approved, chemically balanced.
Gene Ontology function: GO:0004046 aminoacylase activity
Specific form of: an N-fatty-acyl-L-alpha-amino acid + H2O = an L-alpha-amino acid + a fatty acid (RHEA:52628)
General form of 1 reaction(s):
- N-(9Z-octadecenoyl)-L-glutamine + H2O = L-glutamine + (9Z)-octadecenoate (RHEA:51356)

Literature: PMID:27374330
